Organism: Mus musculus
Source: PhosphoSitePlus regulatory sites

Modified sites with a known effect (1):
- T435 phosphorylation: AVPPSTPtKAVSPTV | function: protein stabilization; molecular association, regulation | protein binding: LMO4 (induced) | PMID 25310299

Protein: Deaf1 (DEAF1, transcription factor)
Protein type: Motility/polarity/chemotaxis; Transcription, coactivator/corepressor
UniProt: Q9Z1T5
